MIR5787 (Homo sapiens): relations recorded in Comparative Toxicogenomics Database

MIR5787 is affected by cyclosporin A [PMID 27989131]; toluene [PMID 28245982].